Mir26b (MGI:MGI:2676901)
GO-CAM causal activity model. Organism: Mus musculus.

Annotated activities:
- Mir26b acts causally upstream of or within miRNA-mediated post-transcriptional gene silencing (input Cdk6) [direct assay: PMID 22210897]
- Mir26b acts causally upstream of or within cellular response to growth factor stimulus [direct assay: PMID 20223197]
- Mir26b acts causally upstream of or within response to oxygen levels [direct assay: PMID 18723672]
- Mir26b acts causally upstream of or within response to bacterium [expression pattern: PMID 24205035]
- Mir26b acts causally upstream of or within negative regulation of protein phosphorylation (input Rb1) [direct assay: PMID 22210897]
- Mir26b acts causally upstream of or within miRNA-mediated post-transcriptional gene silencing (input Ccne1) [direct assay: PMID 22210897]
- Mir26b acts causally upstream of or within long-term synaptic potentiation [expression pattern: PMID 25858512]
- Mir26b acts causally upstream of or within cellular response to lipopolysaccharide [direct assay: PMID 18762567]
- Mir26b acts causally upstream of or within negative regulation of G1/S transition of mitotic cell cycle [direct assay: PMID 22210897]
- Mir26b acts causally upstream of or within response to wounding [expression pattern: PMID 24205035]
Other statements:
- Mir26b (located in extracellular exosome) [direct assay: PMID 24205035]
- Mir26b (part of RISC complex) [direct assay: PMID 24205035]